Reaction: H2O + acetylated Xylan <-> Acetate + Xylan (SABIO-RK)
MetaNetX Reaction: MNXR172111

Helicobacter pylori: acetylxylan esterase (EC 3.1.1.72), pgdA (O25080). Source: Biochemical Characterization of Hypothetical Proteins from Helicobacter pylori (PMID 23825549).
  acetylated Xylan + H2O => Acetate + Xylan; rate law Michaelis-Menten; pH 8, 30 °C; kcat 42.48 ± 1.483 s^-1, concentration(acetylated Xylan) 0 to 0.02 M, Vmax 0.001228 ± 7.5e-05 M s^-1, Km(acetylated Xylan) 0.00041 ± 3e-05 M, kcat/Km(acetylated Xylan) 1.03e+05 M^-1 s^-1, concentration(unknown compound) 0 to 1.2e-08 M